MNXR157186: Exchange of TrpProVal

Reaction: Tryptophanyl-Prolyl-Valine [side 1] = Tryptophanyl-Prolyl-Valine [side 2]
Mass and charge balanced. Transport between compartments.

The same reaction in each source database:
- BiGG EX_trpproval_e (Exchange of TrpProVal): Tryptophanyl-Prolyl-Valine [model boundary] = Tryptophanyl-Prolyl-Valine [extracellular]
